CDC14C (Homo sapiens): relations recorded in Comparative Toxicogenomics Database
This database curates links between chemicals and genes. Its gene-to-gene pairs are inferred by rule, often only because both genes are linked to the same chemical, so the cited papers may not show a direct effect.

CDC14C is affected by 17beta-estradiol [PMID 22574217]; 2,3,7,8-tetrachlorodibenzodioxine [PMID 26238291]; CGP 52608 [PMID 28238834]; Resveratrol [PMID 23557933]; aflatoxin B1 [PMID 27153756]; benzo[a]pyrene [PMID 26238291]; cadmium dichloride [PMID 26472689]; valproic acid [PMID 29154799].
CDC14C is in a complex with RORA.